Kinase: SLK (STE20 like kinase)
Species: Homo sapiens
Database: PhosphoSitePlus kinase-substrate dataset
Notation: residue and position, then seven residues on each side, with modifiable residues in lower case

Substrates (4):
- MSN (moesin): T558 LGRDKyKtLRQIRQG in ERM_C (in vivo)
- EZR (ezrin): T567 QGRDkyKtLRQIRQG in ERM_C (in vivo)
- RDX (radixin): T564 AGRDKyKtLRQIRQG in ERM_C (in vivo)
- SLK (STE20 like kinase): T183 VsAkNtRtIQRRDsF in Pkinase (in vivo); S189 RtIQRRDsFIGtPyW in Pkinase (in vivo)
